rutin degradation

Organisms with evidence: Aspergillus flavus, Aspergillus flavus NRRL3357, Aspergillus japonicus, Aspergillus niger, Penicillium olsonii
Source: MetaCyc
The source copy stores no step order; order and directions below are inferred from shared metabolites.

Reactions in order:
1. rutin + H2O => quercetin + rutinose (EC 3.2.1.-; RXN-12530)
   enzyme: rutin hydrolase (RDE I), gene not recorded; inhibited by copper sulfate
   enzyme: rutin-3-O-diglycosidase (f3gII), gene not recorded (protein flavonol-3-O-glycosidase); inhibited by Cu2+
   enzyme: rutin-3-O-β-heterodisaccharide glucosidase (FHG II), gene not recorded (protein flavonol 3-O-β-heterodisaccharide glucosidase)
   enzyme: rutinase, gene not recorded; inhibited by formaldehyde, silver nitrate, iodate, Hg2+, Al3+, pyridine, dimethylamine, quinidine
   enzyme: rutin-3-O-β-heterodisaccharide glucosidase (FHG I), gene not recorded (protein flavonol 3-O-β-heterodisaccharide glucosidase)
   enzyme: rutin hydrolase (RDE II), gene not recorded; inhibited by copper sulfate
   enzyme: rutin-3-O-diglycosidase (f3gI), gene not recorded (protein flavonol-3-O-glycosidase); inhibited by Cu2+
2. quercetin + oxygen => 2-protocatechuoylphloroglucinolcarboxylate + carbon monoxide (EC 1.13.11.24; QUERCETIN-23-DIOXYGENASE-RXN)
   enzyme: quercetin 2,3-dioxygenase [Escherichia coli], encoded by yhhW (b3439); inhibited by diethyldithiocarbamate, kojic acid, o-phenanthroline; located in cytosol
   enzyme: quercetin 2,3-dioxygenase [Aspergillus japonicus], encoded by Q7SIC2; cofactors: Cu2+; inhibited by diethyldithiocarbamate, kojic acid
   enzyme: quercetin 2,3-dioxygenase [Penicillium olsonii], encoded by EU126643 (A7Y9J1); cofactors: Cu2+; inhibited by diethyldithiocarbamate; located in extracellular space
3. 2-protocatechuoylphloroglucinolcarboxylate + H2O => phloroglucinol carboxylate + protocatechuate + H+ (EC 3.1.1.-; RXN-12531)
   enzyme: 2-protocatechuoylphloroglucinolcarboxylate esterase, gene not recorded (protein phenol carboxylic acid acyl esterase); inhibited by fluoride, fluoroacetate, p-chloromercuribenzoate, iodate, ferricyanide, EDTA, Ca2+, tris, Al3+, arsenate, iodoacetamide, formaldehyde, pyridine

Genes (3): yhhW, Q7SIC2, EU126643

Identifier: PWY-6848
Synonyms: rutin catabolic pathway
Pathway class: Flavonoid Degradation
Expected taxonomic range: Fungi
Key reactions: quercetin 2,3-dioxygenase
References: PMID 15951572, 15039076, 14741339, 5003249, 16562863, 11839311, 15628860, 5343779, 13852047, 13905544, 17516049, 18950192, 18681865, 10923813, 16411777, 18206655, 20419500, 13844170, 13784623, 13784624, 5950962

Summary:
General Background

This pathway represents the oxidative degradation of flavonols such as rutin (a glycoside) and quercetin by fungi. Flavonols are secondary metabolites found in abundance in plant tissues and exudates. This pathway for rutin degradation (commonly named the rutin catabolic pathway) was first studied in fungi over fifty years ago [PMID 13844170, 13852047] and the entire pathway was enzymologically characterized in the mold Aspergillus flavus [PMID 13844170, 13784623, 13905544, 13784624]. More recent research in this area has focused on the enzyme quercetin 2,3-dioxygenase (quercetinase) ([PMID 11839311, 18206655] and reviewed in [PMID 20419500]).

This pathway has been strictly proven only in molds (filamentous fungi). Various molds, including those from the genera Aspergillus and Penicillium can use rutin as a sole source of carbon and energy via this pathway. In molds all three enzymes have been characterized and their enzymatic activities are found extracellularly. The pathway is also probable in yeast-like fungi and yeasts based on metabolite detection studies, although the enzymatic activities were shown to be intracellular ([PMID 13852047, 5950962] and reviewed in [PMID 20419500]).

In bacteria, this pathway is less likely. Bacterial homologs of quercetinase have been characterized, such as the enzymes from Streptomyces sp. FLA [PMID 18950192, 18681865, 17516049] and Bacillus subtilis [PMID 14741339, 15039076, 15628860, 16411777]. A pirin protein homolog yhhW in Escherichia coli was shown to possess quercetinase activity [PMID 15951572] (see pirin-like protein). However, the bacterial quercetinases may function in detoxification rather than catabolism, and the remaining two enzymes of the pathway have not been reported in prokaryotes (reviewed in [PMID 20419500, 16562863]).

About This Pathway

In the first step of this pathway a glycosidase hydrolyzes the disaccharide rutinose from the glycosylated flavonol rutin, producing the flavonol aglycone quercetin and rutinose. Because the second enzyme quercetinase cannot utilize 3-glycosylated flavonols, a glycosidase capable of deglycosylating a glycosylated flavonol is necessary. A glycosidase (rutinase) from Aspergillus flavus has been characterized [PMID 13905544] and a β-rutinosidase from Talaromyces rugulosus has also been characterized [PMID 10923813]. Both glycosidases were produced extracellularly. Other known extracellular glycosidases that could also potentially participate in this pathway, but have not been proven to participate, include β-glucosidase, α-L-rhamnosidase, and quercitrinase (EC 3.2.1.66) (reviewed in [PMID 20419500]).

The second enzyme in the rutin catabolic pathway is quercetin 2,3-dioxygenase (quercetinase) which catalyzes the conversion of quercetin to a depside (2-protocatechuoylphloroglucinolcarboxylate) and carbon monoxide (see [PMID 5003249] for a definition of depside). This enzyme has been relatively well studied (reviewed in [PMID 20419500]). Click on this enzyme in the pathway for a detailed summary.

The third enzyme of the rutin catabolic pathway is an esterase that hydrolyzes the depside 2-protocatechuoylphloroglucinolcarboxylate to its two corresponding phenolic acids phloroglucinol carboxylate and protocatechuate. These compounds can undergo ring cleavage and subsequent entry into central metabolism ([PMID 5343779] and reviewed in [PMID 20419500]).
